Protein: LEMD3 (LEM domain containing 3)
Species: Homo sapiens
Database: PhosphoSitePlus regulatory sites
Protein type: Membrane protein, integral; Membrane protein, multi-pass; Nuclear envelope
UniProt: Q9Y2U8

Modified sites with a known effect (1):
- S402 phosphorylation: GGAFSVDsPRIYSNS | function: molecular association, regulation | protein binding: BAF (induced) | PMID 19166343
